Pathway: chorismate biosynthesis
Organism: Enterococcus faecalis (strain ATCC 700802 / V583)

Class: Metabolic intermediate biosynthesis

Sub-pathway: chorismate from D-erythrose 4-phosphate and phosphoenolpyruvate
Step 2 of 7: 3-dehydroquinate synthase, gene aroB (EF_1563), UniProt P0DH71, EC 4.2.3.4
  7-phospho-2-dehydro-3-deoxy-D-arabino-heptonate = 3-dehydroquinate + phosphate [RHEA:21968]
  Cofactors: NAD(+), Co(2+), Zn(2+)
  Location: Cytoplasm
  Evidence for the pathway: by sequence model
Step 3 of 7: 3-dehydroquinate dehydratase, gene aroD (EF_1731), UniProt P36923, EC 4.2.1.10
  3-dehydroquinate = 3-dehydroshikimate + H2O [RHEA:21096] PMID:25072253
  Regulation: Inhibited by flavonoids such as datiscetin, naringenin, marein and phloretin.
  Function: Involved in the third step of the chorismate pathway, which leads to the biosynthesis of aromatic amino acids (AroAA). Catalyzes the cis-dehydration of 3-dehydroquinate (DHQ) and introduces the first double bond of the aromatic ring to yield 3-dehydroshikimate. The reaction involves the formation of an imine intermediate between the keto group of 3-dehydroquinate and the epsilon-amino group of Lys-170 at the active site.
  Evidence for the pathway: by sequence model
Step 5 of 7: Shikimate kinase, gene aroK (EF_1567), UniProt Q834S1, EC 2.7.1.71
  shikimate + ATP = 3-phosphoshikimate + ADP + H(+) [RHEA:13121]
  Cofactors: Mg(2+)
  Location: Cytoplasm
  Evidence for the pathway: by sequence model
Step 6 of 7: 3-phosphoshikimate 1-carboxyvinyltransferase, gene aroA (EF_1566), UniProt P0DH70, EC 2.5.1.19
  3-phosphoshikimate + phosphoenolpyruvate => 5-O-(1-carboxyvinyl)-3-phosphoshikimate + phosphate [RHEA:21256]
  Location: Cytoplasm
  Evidence for the pathway: by sequence model
Step 7 of 7: Chorismate synthase, gene aroC (EF_1564), UniProt Q834S2, EC 4.2.3.5
  5-O-(1-carboxyvinyl)-3-phosphoshikimate = chorismate + phosphate [RHEA:21020]
  Cofactors: FMNH2
  Function: Catalyzes the anti-1,4-elimination of the C-3 phosphate and the C-6 proR hydrogen from 5-enolpyruvylshikimate-3-phosphate (EPSP) to yield chorismate, which is the branch point compound that serves as the starting substrate for the three terminal pathways of aromatic amino acid biosynthesis. This reaction introduces a second double bond into the aromatic ring system.
  Evidence for the pathway: by sequence model
